MNXR205591: reaction in the MetaNetX namespace

Reaction: 1-phosphatidyl-1D-myo-inositol 3-phosphate(3-) (MNXM1560693) + phosphate (MNXM9) = 1-phosphatidyl-1D-myo-inositol 3,4-bisphosphate(5-) (MNXM1564050) + H2O (WATER)
Not balanced or not checked.
Compounds:
- 1-phosphatidyl-1D-myo-inositol 3-phosphate(3-) (MNXM1560693; vmhM:pail3p_hs), C11H20O16P2, charge 0, SMILES O=C(O)C[C@H](COP(=O)(O)O[C@@H]1[C@H](O)[C@H](OP(=O)(O)O)[C@@H](O)[C@H](O)[C@H]1O)C(=O)O
- phosphate (MNXM9; chebi:43474), HO4P, charge -2, SMILES [H]OP(=O)([O-])[O-]
- 1-phosphatidyl-1D-myo-inositol 3,4-bisphosphate(5-) (MNXM1564050; vmhM:pail34p_hs), C11H14O19P3*2, charge -5, SMILES [*]C(=O)OC[C@H](COP(=O)([O-])O[C@H]1[C@H](O)[C@@H](O)[C@H](OP(=O)([O-])[O-])[C@@H](OP(=O)([O-])[O-])[C@H]1O)OC([*])=O
- H2O (WATER; mnx:WATER), H2O, charge 0, SMILES [H]O[H]

The same reaction in each source database:
- VMH HMR_6549: Water + 1-phosphatidyl-1D-myo-inositol 3,4-bisphosphate(5-) => hydrogenphosphate + 1-phosphatidyl-1D-myo-inositol 3-phosphate(3-)
- VMH PI34P4Pn: Water + 1-phosphatidyl-1D-myo-inositol 3,4-bisphosphate(5-) => hydrogenphosphate + 1-phosphatidyl-1D-myo-inositol 3-phosphate(3-)
